STEEP1: pathway-derived functional interactions
Reactome functional interaction network. Organism: Homo sapiens.

STEEP1 acts on [catalysis, same complex, shared input] C9ORF78, LENG1, NKAP.
STEEP1 acts on [catalysis, shared input] CWF19L2, GCFC2, TFIP11.
STEEP1 acts on and is acted on by [catalysis, same complex, shared input] DHX15.
STEEP1 is acted on by [catalysis, same complex, shared input] ACIN1, ALYREF, AQR, BCAS2, BUD31, CASC3, CCDC12, CDC40, CDC5L, CHERP, CRNKL1, CTNNBL1, CWC15, CWC22, DDX39B, DDX46, DDX5, EFTUD2, EIF4A3, FUS, GTF2F1, GTF2F2, HNRNPA1, HNRNPA2B1, HNRNPA3, HNRNPC, HNRNPD, HNRNPF, HNRNPH1, HNRNPH2, HNRNPK, HNRNPL, HNRNPM, HNRNPR, HNRNPU, HSPA8, ISY1, MAGOH, MAGOHB, MTREX, NCBP1, NCBP2, PCBP1, PCBP2, PHF5A, PLRG1, PNN, POLR2A, POLR2B, POLR2C, POLR2D, POLR2E, POLR2F, POLR2G, POLR2H, POLR2I, POLR2J, POLR2K, POLR2L, PPIE, PPIG, PPIL1, PPIL2, PPIL3, PPIL4, PPWD1, PQBP1, PRCC, PRPF19, PRPF8, PTBP1, PUF60, RBM10, RBM17, RBM22, RBM8A, RBMX, RNPS1, SAP18, SMNDC1, SNRNP200, SNRNP40, SNRPA1, SNRPB, SNRPB2, SNRPD1, SNRPD2, SNRPD3, SNRPE, SNRPF, SNRPG, SNRPN, SNW1, SRRM1, SRRM2, SRRT, SRSF1, SRSF10, SRSF11, SRSF12, SRSF2, SRSF3, SRSF4, SRSF5, SRSF6, SRSF7, SRSF8, SRSF9, SYF2, TRA2B, U2SURP, UPF3B, WBP11, XAB2, YBX1, ZNF830.
STEEP1 is acted on by [catalysis, shared input] CWC25, DHX35, DHX38, GPATCH1, NSRP1, WDR70, YJU2.
STEEP1 is functionally linked, without direction, to [same complex, shared input] CACTIN, DDX41, DHX8, FAM32A, FAM50A, PRKRIP1, PRPF18, SDE2, SLU7.